alpha-D-mannosyl-(1->3)-alpha-D-galactosyl-diphospho-di-trans,octa-cis-undecaprenol (cpd39311) in ModelSEED biochemistry

formula C67H110O17P2, charge -2; SMILES CC(C)=CCC/C(C)=C/CC/C(C)=C/CC/C(C)=C\CC/C(C)=C\CC/C(C)=C\CC/C(C)=C\CC/C(C)=C\CC/C(C)=C\CC/C(C)=C\CC/C(C)=C\COP(=O)([O-])OP(=O)([O-])O[C@H]1O[C@H](CO)[C@H](O)[C@H](O[C@H]2O[C@H](CO)[C@@H](O)[C@H](O)[C@@H]2O)[C@H]1O; InChIKey WQMUJTCEWOGKHQ-ZXWKMAPNSA-L

Synonyms: D-mannosyl-D-galactose-1-diphospholipid; alpha-D-Man-(1->3)-alpha-D-Gal-PP-Und; alpha-D-mannopyranosyl-(1->3)-alpha-D-galactopyranosyl-diphospholipid; alpha-D-mannopyranosyl-(1->3)-alpha-D-galactopyranosyl-diphosphoundecaprenol

MetaCyc CPD-23731; ChEBI 167468

Formed in:
- GDP-mannose + alpha-D-Galactosyl-diphosphoundecaprenol <=> GDP + H+ + alpha-D-mannosyl-(1->3)-alpha-D-galactosyl-diphospho-di-trans,octa-cis-undecaprenol (rxn56208)
Consumed in:
- GDP-mannose + alpha-D-mannosyl-(1->3)-alpha-D-galactosyl-diphospho-di-trans,octa-cis-undecaprenol <=> GDP + H+ + alpha-D-Man-(1->2)-alpha-D-Man-(1->3)-alpha-D-Gal-di-trans,octa-cis-undecaprenyl diphosphate (rxn56209)